Caption: Analysis of DEGs involved in the starch and sucrose metabolic pathway in ZM22, BN207 and BN607. a, Pattern diagram of the starch and sucrose metabolic pathway. The red squares indicate upregulated genes, the green squares indicate downregulated genes, and the orange squares indicate both upregulated and downregulated genes. b, The expression difference levels of DEGs involved in the starch and sucrose metabolic pathway between waterlogging treatment and control treatment in three varieties. The metabolism of each previously selected DEGs was analysed using a heatmap. Relative expression level of DEGs was measured by log2 ratio (Fold change between waterlogging treatment and control treatment each variety). Positive fold change values (red) indicate the up-regulation, whereas negative fold change values (blue)
Paper: Transcriptomic and anatomic profiling reveal the germination process of different wheat varieties in response to waterlogging stress. Changwei Shen, et al. BMC Genet. 2020;21:93. PMC7456028, F6
Pathway figure: Analysis of DEGs involved in the starch and sucrose metabolic pathway in ZM22, BN207 and BN607
